Organism: Homo sapiens
Source: CORUM
Cell line: lymphocyte
Purification: coimmunoprecipitation
Reference: PMID 15125833

Subunits (2):
- MALT1 (MALT1 paracaspase): Mucosa-associated lymphoid tissue lymphoma translocation protein 1
- BCL10 (BCL10 immune signaling adaptor): B-cell lymphoma/leukemia 10

Complex: BCL10-MALT1 complex
BCL10 binds to the Ig domains of MALT1 and promotes MALT1 oligomerization. MALT1 (824 aa) = splice variant/isoform; BCL10 (233 aa) = splice variant/isoform;
Functions: enzyme activator activity; positive regulation of catalytic activity
